flavin biosynthesis II (archaea)

Source: MetaCyc pathway diagram

Identifier: PWY-6167

Processes:
1. GTP + 3 H2O => 2 H+ + 2-amino-5-formylamino-6-(5-phospho-D-ribosylamino)pyrimidin-4(3H)-one + 2 phosphate
   catalysed by: ArfA (needs or is activated by Mg2+, K+, ammonium) (inhibited by Li+)
2. 2-amino-5-formylamino-6-(5-phospho-D-ribosylamino)pyrimidin-4(3H)-one + H2O => H+ + 2,5-diamino-6-(5-phospho-D-ribosylamino)pyrimidin-4(3H)-one + formate
   catalysed by: MJ0116
3. H+ + NADH + 2,5-diamino-6-(5-phospho-D-ribosylamino)pyrimidin-4(3H)-one => 2,5-diamino-6-(5-phospho-D-ribitylamino)pyrimidin-4(3H)-one + NAD+
   catalysed by: 2,5-diamino-6-(ribosylamino)-4-(3H)-pyrimidinone 5'-phosphate reductase; ArfC
4. H2O + 2,5-diamino-6-(5-phospho-D-ribitylamino)pyrimidin-4(3H)-one + H+ => ammonium + 5-amino-6-(5-phospho-D-ribitylamino)uracil
   catalysed by: DRAP deaminase
5. H2O + 5-amino-6-(5-phospho-D-ribitylamino)uracil => phosphate + ARP
   catalysed by: YcsE [plasma membrane]; YigB; YbjI
6. H+ + 2 6,7-dimethyl-8-(1-D-ribityl)lumazine => riboflavin + ARP
   catalysed by: RibC; riboflavine synthetase; RibE; riboflavin synthase (inhibited by riboflavin)
7. D-ribulose 5-phosphate => H+ + formate + 1-deoxy-L-glycero-tetrulose 4-phosphate
   catalysed by: RibB; AT5G64300; 3,4-dihydroxy-2-butanone 4-phosphate synthase
8. ARP + 1-deoxy-L-glycero-tetrulose 4-phosphate => H+ + 6,7-dimethyl-8-(1-D-ribityl)lumazine + 2 H2O + phosphate
   catalysed by: chloroplastic 6,7-dimethyl-8-ribityllumazine synthase; RibE; 6,7-dimethyl-8-ribityllumazine synthase; RibH
9. CTP + riboflavin => FMN + CDP + H+
   catalysed by: Rfk (needs or is activated by Mg2+)
10. FMN + ATP + H+ => FAD + diphosphate
   catalysed by: RibF; FAD synthetase; RibL (needs or is activated by Co2+) (inhibited by diphosphate); bifunctional riboflavin kinase / FMN adenylyltransferase; RibC
